Pathway figure: Transcriptome Profiling During Muscadine Berry Development Reveals the Dynamic of Polyphenols Metabolism
Paper: Transcriptome Profiling During Muscadine Berry Development Reveals the Dynamic of Polyphenols Metabolism. Ahmed Ismail, et al. Front Plant Sci. 2021;12:818071. PMC8849228, F8
Candidate Homo sapiens genes, from OCR of the figure and alias matching: CS, COMT, CAD, COA3, TCP1, C5, C6, AGL
Candidate Mus musculus genes, from OCR of the figure and alias matching: Cs, Comt, Cad, Coa3, Spl, Tcp1, C6, Agl

Caption: Transcription factors regulating the phenylpropanoid/flavonoid pathway. The colored boxes show the accumulation pattern of genes involved in the regulation of flavonoid and lignin pathway that were assessed by qPCR at different berry developmental stages, including fruit-set (1), prevéraison (2), véraison (3), postvéraison (4), ripe-skin/flesh (5), and ripe-seeds (6). Red boxes indicate higher levels of expression, and green boxes indicate lower expression levels. The color brightness is directly proportional to the expression ratio, according to the color scale. MYB, myb-related regulatory gene; TCP, teosinte branched1/Cincinnata/proliferating cell factor; SPL, squamosa promoter-binding-like protein; AGL, agamous MADS-box protein; ANL, homeobox-leucine zipper protein anthocyaninless; bHLH, basic helix-loop-helix; WD40, tryptophan-aspartic acid repeat. EBGs and LBGs for early and late biosynthetic genes, respectively.
